A human disease entry

Genes:
  (HNPCC) MLH1 (mutL homolog 1)
  (HNPCC) MLH3 (mutL homolog 3)
  (HNPCC) MSH2 (mutS homolog 2)
  (HNPCC) MSH6 (mutS homolog 6)
  (HNPCC) TGFBR2 (transforming growth factor beta receptor 2)
  (FAP) APC (APC regulator of Wnt signaling pathway)
  (FAP) MSH3 (mutS homolog 3)
  (PPAP) POLD1 (DNA polymerase delta 1, catalytic subunit)
  (PPAP) POLE (DNA polymerase epsilon, catalytic subunit)
  DCC (DCC netrin 1 receptor)
  KRAS (KRAS proto-oncogene, GTPase)
  GALNT12 (polypeptide N-acetylgalactosaminyltransferase 12)
  SMAD7 (SMAD family member 7)
  SMAD4 (SMAD family member 4)
  SMAD2 (SMAD family member 2)
  BAX (BCL2 associated X, apoptosis regulator)
  AXIN2 (axin 2)
  BRAF (B-Raf proto-oncogene, serine/threonine kinase)
  CCND1 (cyclin D1)
  CHEK2 (checkpoint kinase 2)
  CTNNB1 (catenin beta 1)
  FLCN (folliculin)
  PIK3CA (phosphatidylinositol-4,5-bisphosphate 3-kinase catalytic subunit alpha)
  TP53 (tumor protein p53)
  BUB1 (BUB1 mitotic checkpoint serine/threonine kinase)
  BUB1B (BUB1 mitotic checkpoint serine/threonine kinase B)
  AURKA (aurora kinase A)
  DLC1 (DLC1 Rho GTPase activating protein)
  MCC (MCC regulator of Wnt signaling pathway)
  PTPN12 (protein tyrosine phosphatase non-receptor type 12)
  AKT1 (AKT serine/threonine kinase 1)
  EP300 (EP300 lysine acetyltransferase)
  FGFR3 (fibroblast growth factor receptor 3)
  PDGFRL (platelet derived growth factor receptor like)
  PTPRJ (protein tyrosine phosphatase receptor type J)
  RAD54B (RAD54 homolog B)
  SRC (SRC proto-oncogene, non-receptor tyrosine kinase)
  EGF (overexpression) (epidermal growth factor)
  TGFA (overexpression) (transforming growth factor alpha)
  EREG (overexpression) (epiregulin)
  AREG (overexpression) (amphiregulin)

Pathways:
  Wnt signaling pathway (hsa04310)
  TGF-beta signaling pathway (hsa04350)
  Apoptosis (hsa04210)
  IGSF CAM signaling (hsa04517)

Networks:
  this disease (nt06260)
  Mismatch repair (nt06503)
  WNT signaling (nt06505)
  TGFB signaling (nt06507)
  Regulation of kinetochore-microtubule interactions (nt06515)
  Apoptosis (nt06524)
  IgSF CAM signaling (nt06546)
  Cadherin signaling (nt06549)

Drugs:
  Capecitabine
  Floxuridine
  Trifluridine and tipiracil hydrochloride
  Irinotecan hydrochloride
  Encorafenib (BRAF mutation positive)
  Fruquintinib
  Regorafenib hydrate
  Cetuximab (BRAF mutation positive)
  Panitumumab (KRAS and NRAS wild type)
  Nivolumab (MSI-H or dMMR)
  Pembrolizumab (MSI-H)
  Pembrolizumab and berahyaluronidase alfa (MSI-H or dMMR)
  Bevacizumab
  Ramucirumab
  Ipilimumab (MSI-H or dMMR)
  Oxaliplatin
  Aflibercept
  Adagrasib (KRAS G12C mutated)
  Leucovorin calcium
  Levoleucovorin calcium
  Calcium levofolinate hydrate
  Sodium levofolinate

This disease is Colorectal cancer.
KEGG disease H00020
Category: Cancer

Colorectal cancer (CRC) is the second largest cause of cancer-related deaths in Western countries. CRC arises from the colorectal epithelium as a result of the accumulation of genetic alterations in defined oncogenes and tumour suppressor genes (TSG). Two major mechanisms of genomic instability have been identified in sporadic CRC progression. The first, known as chromosomal instability (CIN), results from a series of genetic changes that involve the activation of oncogenes such as K-ras and inactivation of TSG such as p53, DCC/Smad4, and APC. The second, known as microsatellite instability (MSI), results from inactivation of the DNA mismatch repair genes MLH1 and/or MSH2 by hypermethylation of their promoter, and secondary mutation of genes with coding microsatellites, such as transforming growth factor receptor II (TGF-RII) and BAX. Hereditary syndromes have germline mutations in specific genes (mutation in the tumour suppressor gene APC on chromosome 5q in FAP, mutated DNA mismatch repair genes in HNPCC).

Disease pathway maps:
  Colorectal cancer (hsa05210)

Parent group:
  Solid tumor

Subgroups:
  Familial adenomatous polyposis (FAP)
  Hereditary nonpolyposis colorectal cancer (HNPCC)
  Polymerase proofreading-associated polyposis (PPAP)

Classification:
  Human diseases in ICD-11 classification > 02 Neoplasms > Malignant neoplasms, except primary neoplasms of lymphoid, haematopoietic, central nervous system or related tissues > Malignant neoplasms, stated or presumed to be primary, of specified sites, except of lymphoid, haematopoietic, central nervous system or related tissues > Malignant neoplasms of digestive organs > Malignant neoplasms of intestine > Malignant neoplasms of large intestine > 2B90  Malignant neoplasms of colon
  Human diseases in ICD-11 classification > 02 Neoplasms > Malignant neoplasms, except primary neoplasms of lymphoid, haematopoietic, central nervous system or related tissues > Malignant neoplasms, stated or presumed to be primary, of specified sites, except of lymphoid, haematopoietic, central nervous system or related tissues > Malignant neoplasms of digestive organs > Malignant neoplasms of intestine > Malignant neoplasms of large intestine > 2B91  Malignant neoplasms of rectosigmoid junction
  Human diseases in ICD-11 classification > 02 Neoplasms > Malignant neoplasms, except primary neoplasms of lymphoid, haematopoietic, central nervous system or related tissues > Malignant neoplasms, stated or presumed to be primary, of specified sites, except of lymphoid, haematopoietic, central nervous system or related tissues > Malignant neoplasms of digestive organs > Malignant neoplasms of intestine > Malignant neoplasms of large intestine > 2B92  Malignant neoplasms of rectum
  Pathway-based classification of diseases > Replication, repair and transcription > nt06503  Mismatch repair
  Pathway-based classification of diseases > Signal transduction > nt06526  MAPK signaling
  Pathway-based classification of diseases > Signal transduction > nt06505  WNT signaling
  Pathway-based classification of diseases > Signal transduction > nt06507  TGFB signaling
  Pathway-based classification of diseases > Cellular processes > nt06546  IgSF CAM signaling
  Pathway-based classification of diseases > Cellular processes > nt06549  Cadherin signaling
  Pathway-based classification of diseases > Cellular processes > nt06515  Regulation of kinetochore-microtubule interactions
  Pathway-based classification of diseases > Cellular processes > nt06524  Apoptosis
  Tumor markers [br08442.html]
  Cancer-associated carbohydrates [br08441.html]

Cross-references:
  ICD-11: 2B90 2B91 2B92
  MeSH: D015179
  OMIM: 114500 608812 612229

References:
  Houlston RS. What we could do now: molecular pathology of colorectal cancer. Mol Pathol 54:206-14 (2001) doi:10.1136/mp.54.4.206
  Lynch HT and de la Chapelle A. Hereditary colorectal cancer. N Engl J Med 348:919-32 (2003) doi:10.1056/NEJMra012242
  Grady WM. Genomic instability and colon cancer. Cancer Metastasis Rev 23:11-27 (2004) PMID:15000146 [TP53, APC, MSH3, MSH6, CTNNB1, KRAS, TGFBR2, BAX]
  Soreide K et al. Microsatellite instability in colorectal cancer. Br J Surg 93:395-406 (2006) PMID:16555243 [DCC, SMAD2/4, TP53, APC, MLH1, MSH2, MSH6, CTNNB1, KRAS, TGFBR2, BAX]
  Mehlen P and Fearon ER. Role of the dependence receptor DCC in colorectal cancer pathogenesis. J Clin Oncol 22:3420-8 (2004) PMID:15310786 [DCC]
  Guda K et al. Inactivating germ-line and somatic mutations in polypeptide N-acetylgalactosaminyltransferase 12 in human colon cancers. Proc Natl Acad Sci U S A 106:12921-5 (2009) PMID:19617566 [GALNT12]
  Broderick P et al. A genome-wide association study shows that common alleles of SMAD7 influence colorectal cancer risk. Nat Genet 39:1315-7 (2007) PMID:17934461 [SNAD7]
  Bellido F et al. POLE and POLD1 mutations in 529 kindred with familial colorectal cancer and/or polyposis: review of reported cases and recommendations for genetic testing and surveillance. Genet Med 18:325-32 (2016) PMID:26133394 [POLE, POLD1]
  Hayashi Y et al. Expression of EGF, EGF-receptor, p53, v-erb B and ras p21 in colorectal neoplasms by immunostaining paraffin-embedded tissues. Pathol Int 44:124-30 (1994) PMID:7912978
  Liu W et al. Mutations in AXIN2 cause colorectal cancer with defective mismatch repair by activating beta-catenin/TCF signalling. Nat Genet 26:146-7 (2000) PMID:11017067 [AXIN2]
  Rajagopalan H et al. Tumorigenesis: RAF/RAS oncogenes and mismatch-repair status. Nature 418:934 (2002) PMID:12198537 [BRAF, KRAS]
  Kong S et al. Effects of cyclin D1 polymorphism on age of onset of hereditary nonpolyposis colorectal cancer. Cancer Res 60:249-52 (2000) PMID:10667569 [CCND1]
  Meijers-Heijboer H et al. The CHEK2 1100delC mutation identifies families with a hereditary breast and colorectal cancer phenotype. Am J Hum Genet 72:1308-14 (2003) PMID:12690581 [CHEK2]
  Kahnoski K et al. Alterations of the Birt-Hogg-Dube gene (BHD) in sporadic colorectal tumours. J Med Genet 40:511-5 (2003) PMID:12843323 [FLCN]
  Lipkin SM et al. Germline and somatic mutation analyses in the DNA mismatch repair gene MLH3: Evidence for somatic mutation in colorectal cancers. Hum Mutat 17:389-96 (2001) PMID:11317354 [MLH3]
  Samuels Y et al. High frequency of mutations of the PIK3CA gene in human cancers. Science 304:554 (2004) PMID:15016963 [PIK3CA]
  Di Fiore F et al. Molecular determinants of anti-EGFR sensitivity and resistance in metastatic colorectal cancer. Br J Cancer 103:1765-72 (2010) PMID:21139621 [EGF, TGFA, EREG, AREG]
  Cahill DP et al. Mutations of mitotic checkpoint genes in human cancers. Nature 392:300-3 (1998) PMID:9521327 [BUB1, BUB1B]
  Ewart-Toland A et al. Identification of Stk6/STK15 as a candidate low-penetrance tumor-susceptibility gene in mouse and human. Nat Genet 34:403-12 (2003) PMID:12881723 [AURKA]
  Wilson PJ et al. Sequence variants of DLC1 in colorectal and ovarian tumours. PMID:10649492 [DLC1]
  Kinzler KW et al. Identification of a gene located at chromosome 5q21 that is mutated in colorectal cancers. Science 251:1366-70 (1991) PMID:1848370 [MCC]
  Takekawa M et al. Chromosomal localization of the protein tyrosine phosphatase G1 gene and characterization of the aberrant transcripts in human colon cancer cells. FEBS Lett 339:222-8 (1994) PMID:7509295 [PTPN12]
  Shen N et al. A missense variant in PTPN12 associated with the risk of colorectal cancer by modifying Ras/MEK/ERK signaling. Cancer Epidemiol 59:109-114 (2019) PMID:30731403 [PTPN12]
  Carpten JD et al. A transforming mutation in the pleckstrin homology domain of AKT1 in cancer. Nature 448:439-44 (2007) PMID:17611497 [AKT1]
  Gayther SA et al. Mutations truncating the EP300 acetylase in human cancers. Nat Genet 24:300-3 (2000) PMID:10700188 [EP300]
  Jang JH et al. Mutations in fibroblast growth factor receptor 2 and fibroblast growth factor receptor 3 genes associated with human gastric and colorectal cancers. Cancer Res 61:3541-3 (2001) PMID:11325814 [FGFR3]
  Fujiwara Y et al. A 3-Mb physical map of the chromosome region 8p21.3-p22, including a 600-kb region commonly deleted in human hepatocellular carcinoma, colorectal cancer, and  non-small cell lung cancer. Genes Chromosomes Cancer 10:7-14 (1994) PMID:7519877 [PDGFRL]
  Ruivenkamp CA et al. Ptprj is a candidate for the mouse colon-cancer susceptibility locus Scc1 and is frequently deleted in human cancers. Nat Genet 31:295-300 (2002) PMID:12089527 [PTPRJ]
  Hiramoto T et al. Mutations of a novel human RAD54 homologue, RAD54B, in primary cancer. Oncogene 18:3422-6 (1999) PMID:10362364 [RAD54B]
  Irby RB et al. Activating SRC mutation in a subset of advanced human colon cancers. Nat Genet 21:187-90 (1999) PMID:9988270 [SRC]
